Pathway: polypeptide chain elongation
Organism: Mycoplasmoides genitalium (strain ATCC 33530 / DSM 19775 / NCTC 10195 / G37) (Mycoplasma genitalium)

Class: Protein biosynthesis

Member: Elongation factor P, gene efp (MG026), UniProt P47272
  Location: Cytoplasm
  Function: Involved in peptide bond synthesis. Stimulates efficient translation and peptide-bond synthesis on native or reconstituted 70S ribosomes in vitro. Probably functions indirectly by altering the affinity of the ribosome for aminoacyl-tRNA, thus increasing their reactivity as acceptors for peptidyl transferase (By similarity).
